Pathway figure: Top networks associated with lipid metabolism identified in PIEs infected with G5P
Paper: Host Cell Response to Rotavirus Infection with Emphasis on Virus–Glycan Interactions, Cholesterol Metabolism, and Innate Immunity. Molly Raque, et al. Viruses. 2023 Jul;15(7). PMC10385841, F6
Possible Homo sapiens genes, matched automatically to the figure's text: NKX3-2, PFKFB2, HIC1, CDON, ADAMTS8, MYO1F, CNTNAP2, MRC1, CLSTN2, KMO, FLRT2, PCDH7, PCDH18, LRRC31, HDAC9

Caption: Top networks associated with lipid metabolism identified in PIEs infected with G5P[7]. IPA generates pathways using the most significant entities from the experimental data sets and connects to create a comprehensible synopsis of the analysis. In the graphical representation of a network, genes/gene products are represented as nodes, and the biological relationship between two nodes is represented as an edge (line). The intensity of the node color indicates the degree of upregulation (red) or downregulation (green), and more confidence predicted activation (blue) or inhibition (brown) of a given gene. The intensity of the edge color indicates the degree of confidence of predicted activation (orange) or inhibition (blue). G5P[7] infection was primarily associated with significant inhibition of the ERK/MAPK and phosphatidylinositol 3-kinase/Akt signaling, both of which are notable cell proliferation and survival pathways, in response to extracellular signaling. The ERK pathway serves as a “superhighway” between cellular surfaces to the nucleus of cells, where information is rapidly delivered in response to signals regarding environmental impacts and can mediate apoptosis [43]. ERK pathway degradation is associated with increased apoptosis effects [44]. Inhibition of the PI3K/Akt signaling pathway is associated with the induction of apoptosis [45]
